IL17RA (interleukin 17 receptor A)
Signalling relations curated in SPIKE. Organism: Homo sapiens.

Member of: IL-17R (complex)